Organism: Mus musculus
Source: CORUM 5.0

Subunits:
- Maml1
- Notch1
- Rbpj

Complex: Maml1-Notch1-Rbpj complex